(Ubiquitin)n-calmodulin
KEGG compound C03330

[Reactions]
- n ATP + Calmodulin + n Ubiquitin <=> n AMP + n Diphosphate + (Ubiquitin)n-calmodulin (R05193)

[Cross-references]
- PubChem: 6177
